neoHookean (CellML model, repository hashem65/DeformationGradientField)

Publication: PMID pubmed_id

This is a CellML version of the Mooney-Rivlin constitutive material law, defining the relation between the eight independent strain components and the stress components. It is assumed that the strain components will be controlled externally by the application using this CellML model.
We'll use this component as the "interface" to the model, all other components are hidden via encapsulation in this component.
In this simple model we only have one component, which holds the six equations.

Component interface
  values: C11 = 0 strain, C22 = 0 strain, C33 = 0 strain, C12 = 0 strain, C13 = 0 strain, C23 = 0 strain, c1 = 30 strain, c2 = 0 strain, Tdev11 = 0 stress, Tdev22 = 0 stress, Tdev33 = 0 stress, Tdev12 = 0 stress, Tdev13 = 0 stress, Tdev23 = 0 stress
Component equations
  Tdev11 = 2 * c1 + 2 * c2 * (C22 + C33)
  Tdev22 = 2 * c1 + 2 * c2 * (C11 + C33)
  Tdev33 = 2 * c1 + 2 * c2 * (C11 + C22)
  Tdev12 = (-2) * C12 * c2
  Tdev13 = (-2) * C13 * c2
  Tdev23 = (-2) * C23 * c2